Curated chemical-gene interactions, Comparative Toxicogenomics Database
Organism: Rattus norvegicus

The compound results in increased expression of protein:
- Ccl2, Ccl5, Il6, Nfkb1 (PMID 16284884)
- Tnf, Umod (PMID 27241030)
- Bcl2 (PMID 34468068)
- Cd44 (PMID 37244400)
- Mgp (PMID 31639794)
- Slc26a1 (PMID 26526882)
- Spp1 (PMID 24145091)
- Tf (PMID 27018375)
- Vnn1 (PMID 21907259)

The compound results in increased expression of mRNA:
- Ccl2, Il6, Rela, Tnf (PMID 27018375)
- Atf4, Hspa5, Xbp1 (PMID 34468068)
- Cd44, Spp1 (PMID 37244400)
- Havcr1, Vnn1 (PMID 21907259)

The compound results in decreased expression of protein:
- Bax, Casp3, Casp9 (PMID 34468068)

The compound results in decreased expression of mRNA:
- Ocln, Tjp1 (PMID 37244400)
- Ddit3 (PMID 34468068)

The compound affects the expression of mRNA:
- Ccl2 (PMID 31639794)
- Nefh (PMID 22954530)

The compound results in decreased activity of protein:
- Cat (PMID 24145091)

The compound results in increased activity of protein:
- Cat (PMID 27018375)

Interactions in context:
- caryophyllene inhibits the reaction [the compound results in increased expression of ATF4 mRNA] (PMID 34468068)
- caryophyllene inhibits the reaction [the compound results in decreased expression of BAX protein] (PMID 34468068)
- caryophyllene inhibits the reaction [the compound results in increased expression of BCL2 protein] (PMID 34468068)
- caryophyllene inhibits the reaction [the compound results in decreased expression of CASP3 protein] (PMID 34468068)
- caryophyllene inhibits the reaction [the compound results in decreased expression of CASP9 protein] (PMID 34468068)
- acrylic acid analog inhibits the reaction [the compound results in increased activity of CAT protein] (PMID 27018375)
- caryophyllene inhibits the reaction [the compound results in decreased activity of CAT protein] (PMID 34468068)
- acrylic acid analog inhibits the reaction [the compound results in increased expression of CCL2 mRNA] (PMID 27018375)
- benazepril inhibits the reaction [the compound results in increased expression of CCL2 protein] (PMID 16284884)
- Butyric Acid inhibits the reaction [[the compound co-treated with Calcium Oxalate] results in increased expression of CCL2 mRNA] (PMID 37414240)
- Butyric Acid inhibits the reaction [[the compound co-treated with Calcium Oxalate] results in increased expression of CCL2 protein] (PMID 37414240)
- caryophyllene inhibits the reaction [the compound results in increased expression of CCL2 mRNA] (PMID 34468068)
- [the compound co-treated with Calcium Oxalate] results in increased expression of CCL2 mRNA (PMID 37414240)
- [the compound co-treated with Calcium Oxalate] results in increased expression of CCL2 protein (PMID 37414240)
- Losartan inhibits the reaction [the compound results in increased expression of CCL2 protein] (PMID 16284884)
- Vitamin K 1 affects the reaction [the compound affects the expression of CCL2 mRNA] (PMID 31639794)
- benazepril inhibits the reaction [the compound results in increased expression of CCL5 protein] (PMID 16284884)
- Losartan inhibits the reaction [the compound results in increased expression of CCL5 protein] (PMID 16284884)
- PD 123319 inhibits the reaction [the compound results in increased expression of CCL5 protein] (PMID 16284884)
- Butyric Acid inhibits the reaction [[the compound co-treated with Calcium Oxalate] results in increased expression of CD44 mRNA] (PMID 37414240)
- Butyric Acid inhibits the reaction [[the compound co-treated with Calcium Oxalate] results in increased expression of CD44 protein] (PMID 37414240)
- [the compound co-treated with Calcium Oxalate] results in increased expression of CD44 mRNA (PMID 37414240)
- [the compound co-treated with Calcium Oxalate] results in increased expression of CD44 protein (PMID 37414240)
- Butyric Acid inhibits the reaction [[the compound co-treated with Calcium Oxalate] results in increased expression of CYP2C9 mRNA] (PMID 37414240)
- [the compound co-treated with Calcium Oxalate] results in increased expression of CYP2C9 mRNA (PMID 37414240)
- caryophyllene inhibits the reaction [the compound results in decreased expression of DDIT3 mRNA] (PMID 34468068)
- caryophyllene inhibits the reaction [the compound results in increased expression of HAVCR1 mRNA] (PMID 34468068)
- Butyric Acid inhibits the reaction [[the compound co-treated with Calcium Oxalate] results in increased expression of HDAC1 mRNA] (PMID 37414240)
- [the compound co-treated with Calcium Oxalate] results in increased expression of HDAC1 mRNA (PMID 37414240)
- Butyric Acid inhibits the reaction [[the compound co-treated with Calcium Oxalate] results in increased expression of HDAC2 mRNA] (PMID 37414240)
- [the compound co-treated with Calcium Oxalate] results in increased expression of HDAC2 mRNA (PMID 37414240)
- Butyric Acid inhibits the reaction [[the compound co-treated with Calcium Oxalate] results in increased expression of HDAC3 mRNA] (PMID 37414240)
- [the compound co-treated with Calcium Oxalate] results in increased expression of HDAC3 mRNA (PMID 37414240)
- Butyric Acid inhibits the reaction [[the compound co-treated with Calcium Oxalate] results in increased expression of HDAC8 mRNA] (PMID 37414240)
- [the compound co-treated with Calcium Oxalate] results in increased expression of HDAC8 mRNA (PMID 37414240)
- caryophyllene inhibits the reaction [the compound results in increased expression of HSPA5 mRNA] (PMID 34468068)
- acrylic acid analog inhibits the reaction [the compound results in increased expression of IL6 mRNA] (PMID 27018375)
- benazepril inhibits the reaction [the compound results in increased expression of IL6 protein] (PMID 16284884)
- [Flavonoids co-treated with Plant Extracts] inhibits the reaction [the compound results in increased expression of IL6 protein] (PMID 27241030)
- Losartan inhibits the reaction [the compound results in increased expression of IL6 protein] (PMID 16284884)
- [Vitamin K 1 co-treated with the compound] results in increased expression of MGP protein (PMID 31639794)
- benazepril inhibits the reaction [the compound results in increased expression of NFKB1 protein] (PMID 16284884)
- Losartan inhibits the reaction [the compound results in increased expression of NFKB1 protein] (PMID 16284884)
- PD 123319 inhibits the reaction [the compound results in increased expression of NFKB1 protein] (PMID 16284884)
- acrylic acid analog inhibits the reaction [the compound results in increased expression of RELA mRNA] (PMID 27018375)
- caryophyllene inhibits the reaction [the compound results in increased expression of RELA mRNA] (PMID 34468068)
- acrylic acid analog inhibits the reaction [the compound results in increased expression of SPP1 protein] (PMID 27018375)
- Butyric Acid inhibits the reaction [[the compound co-treated with Calcium Oxalate] results in increased expression of SPP1 mRNA] (PMID 37414240)
- Butyric Acid inhibits the reaction [[the compound co-treated with Calcium Oxalate] results in increased expression of SPP1 protein] (PMID 37414240)
- [the compound co-treated with Calcium Oxalate] results in increased expression of SPP1 mRNA (PMID 37414240)
- [the compound co-treated with Calcium Oxalate] results in increased expression of SPP1 protein (PMID 37414240)
- [Flavonoids co-treated with Plant Extracts] inhibits the reaction [the compound results in increased expression of SPP1 protein] (PMID 27241030)
- acrylic acid analog inhibits the reaction [the compound results in increased expression of TF protein] (PMID 27018375)
- [Flavonoids co-treated with Plant Extracts] inhibits the reaction [the compound results in increased expression of TF protein] (PMID 27241030)
- acrylic acid analog inhibits the reaction [the compound results in increased expression of TNF mRNA] (PMID 27018375)
- [Flavonoids co-treated with Plant Extracts] inhibits the reaction [the compound results in increased expression of TNF protein] (PMID 27241030)
- acrylic acid analog inhibits the reaction [the compound results in increased expression of and affects the localization of UMOD protein] (PMID 27018375)
- the compound results in increased expression of and affects the localization of UMOD protein (PMID 27018375)
- [Flavonoids co-treated with Plant Extracts] inhibits the reaction [the compound results in increased expression of UMOD protein] (PMID 27241030)
- caryophyllene inhibits the reaction [the compound results in increased expression of XBP1 mRNA] (PMID 34468068)

Effects on cell and tissue processes:
- the compound affects alkaloid metabolic process, in Feces (PMID 37244400)
- Butyric Acid inhibits the reaction [[[the compound co-treated with Calcium Oxalate] results in increased nuclear fragmentation involved in apoptotic nuclear change] which results in increased apoptotic body], in Kidney (PMID 37414240)
- [[the compound co-treated with Calcium Oxalate] results in increased nuclear fragmentation involved in apoptotic nuclear change] which results in increased apoptotic body, in Kidney (PMID 37414240)
- the compound affects bile acid metabolic process, in Feces (PMID 37244400)
- caryophyllene inhibits the reaction [[the compound affects creatine metabolic process] which results in decreased abundance of Creatinine], in Urine (PMID 34468068)
- the compound affects creatine metabolic process, in Urine (PMID 34468068)
- [the compound affects creatine metabolic process] which results in decreased abundance of Creatinine, in Urine (PMID 34468068)
- Butyric Acid inhibits the reaction [[[the compound co-treated with Calcium Oxalate] affects creatinine metabolic process] which results in increased abundance of Creatinine], in Serum (PMID 37414240)
- [the compound co-treated with Calcium Oxalate] affects creatinine metabolic process, in Serum (PMID 37414240)
- [[the compound co-treated with Calcium Oxalate] affects creatinine metabolic process] which results in increased abundance of Creatinine, in Serum (PMID 37414240)
- Butyric Acid inhibits the reaction [[[the compound co-treated with Calcium Oxalate] results in increased detection of oxidative stress] which results in decreased superoxide dismutase activity], in Kidney (PMID 37414240)
- Butyric Acid inhibits the reaction [[[the compound co-treated with Calcium Oxalate] results in increased detection of oxidative stress] which results in increased abundance of Malondialdehyde], in Kidney (PMID 37414240)
- [the compound co-treated with Calcium Oxalate] results in increased detection of oxidative stress, in Kidney (PMID 37414240)
- [[the compound co-treated with Calcium Oxalate] results in increased detection of oxidative stress] which results in decreased superoxide dismutase activity, in Kidney (PMID 37414240)
- [[the compound co-treated with Calcium Oxalate] results in increased detection of oxidative stress] which results in increased abundance of Malondialdehyde, in Kidney (PMID 37414240)
- Butyric Acid inhibits the reaction [[the compound co-treated with Calcium Oxalate] results in increased DNA catabolic process, endonucleolytic], in Kidney (PMID 37414240)
- [the compound co-treated with Calcium Oxalate] results in increased DNA catabolic process, endonucleolytic, in Kidney (PMID 37414240)
- caryophyllene inhibits the reaction [[the compound affects glutathione metabolic process] which results in decreased abundance of Glutathione], in Kidney (PMID 34468068)
- the compound affects glutathione metabolic process, in Kidney (PMID 34468068)
- [the compound affects glutathione metabolic process] which results in decreased abundance of Glutathione, in Kidney (PMID 34468068)
- caryophyllene inhibits the reaction [the compound results in decreased glutathione transferase activity], in Kidney (PMID 34468068)
- the compound results in decreased glutathione transferase activity, in Kidney (PMID 34468068)
- acrylic acid analog inhibits the reaction [the compound results in increased lipid catabolic process], in Kidney (PMID 27018375)
- caryophyllene inhibits the reaction [[the compound affects lipid catabolic process] which results in increased abundance of Lipid Peroxides], in Kidney (PMID 34468068)
- the compound affects lipid catabolic process, in Kidney (PMID 34468068)
- [the compound affects lipid catabolic process] which results in increased abundance of Lipid Peroxides, in Kidney (PMID 34468068)
- the compound results in increased lipid catabolic process, in Kidney (PMID 27018375)
- the compound affects monoatomic ion homeostasis, in Kidney (PMID 31639794)
- Vitamin K 1 inhibits the reaction [the compound affects monoatomic ion homeostasis], in Kidney (PMID 31639794)
- the compound affects negative regulation of catalase activity, in Kidney (PMID 24145091)
- the compound affects negative regulation of glutathione peroxidase activity, in Kidney (PMID 24145091)
- the compound affects negative regulation of superoxide dismutase activity, in Kidney (PMID 24145091)
- [the compound co-treated with Calcium Oxalate] results in increased nuclear fragmentation involved in apoptotic nuclear change, in Kidney (PMID 37414240)
- the compound affects oxalate metabolic process, in Kidney (PMID 34468068)
- [the compound affects oxalate metabolic process] which results in increased abundance of Calcium Oxalate, in Kidney (PMID 34468068)
- the compound results in increased positive regulation of apoptotic process, in Kidney Tubules (PMID 37244400)
- Butyric Acid inhibits the reaction [[[the compound co-treated with Calcium Oxalate] affects reactive oxygen species metabolic process] which results in increased abundance of Reactive Oxygen Species], in Kidney (PMID 37414240)
- caryophyllene inhibits the reaction [[the compound affects reactive oxygen species metabolic process] which results in increased abundance of Reactive Oxygen Species], in Kidney (PMID 34468068)
- the compound affects reactive oxygen species metabolic process, in Kidney (PMID 34468068)
- [the compound affects reactive oxygen species metabolic process] which results in increased abundance of Reactive Oxygen Species, in Kidney (PMID 34468068)
- [the compound co-treated with Calcium Oxalate] affects reactive oxygen species metabolic process, in Kidney (PMID 37414240)
- [[the compound co-treated with Calcium Oxalate] affects reactive oxygen species metabolic process] which results in increased abundance of Reactive Oxygen Species, in Kidney (PMID 37414240)
- the compound affects steroid metabolic process, in Feces (PMID 37244400)
- acrylic acid analog inhibits the reaction [the compound results in increased superoxide dismutase activity], in Kidney (PMID 27018375)
- caryophyllene inhibits the reaction [the compound results in decreased superoxide dismutase activity], in Kidney (PMID 34468068)
- the compound results in decreased superoxide dismutase activity, in Kidney (PMID 34468068)
- the compound results in increased superoxide dismutase activity, in Kidney (PMID 27018375)
- caryophyllene inhibits the reaction [[the compound affects urea metabolic process] which results in decreased abundance of Urea], in Urine (PMID 34468068)
- caryophyllene inhibits the reaction [[the compound affects urea metabolic process] which results in increased abundance of Urea], in Serum (PMID 34468068)
- the compound affects urea metabolic process, in Urine (PMID 34468068)
- the compound affects urea metabolic process, in Serum (PMID 34468068)
- [the compound affects urea metabolic process] which results in decreased abundance of Urea, in Urine (PMID 34468068)
- [the compound affects urea metabolic process] which results in increased abundance of Urea, in Serum (PMID 34468068)

Compound: Ethylene Glycol (MeSH D019855)
